FKTN (Homo sapiens): relations recorded in Comparative Toxicogenomics Database
Gene-to-gene relations here were derived automatically, often by joining two papers through a shared chemical. They need not mean that one gene acts on the other.

FKTN has its state changed by AQP7 [PMID 11972053, 32406909]; AQP9 [PMID 11972053, 19341753, 32406909]; AS3MT [PMID 28537708, 32406909]; CTSL [PMID 23968587, 32406909]; GSTO1 [PMID 16930657, 32406909]; PNP [PMID 12928150, 19248796, 32406909]; SLCO1B1 [PMID 16479312, 32406909].
FKTN is affected by 2-methylcholine [PMID 21179406]; CGP 52608 [PMID 28238834]; N(alpha)-methyl-L-tryptophan [PMID 31054353]; S-(1,2-dichlorovinyl)-L-cysteine [PMID 35811015]; acrolein [PMID 32699268]; acrylamide [PMID 28959563, 32763439]; aflatoxin B1 [PMID 27153756]; aflatoxin M1 [PMID 30928695]; alpha-pinene [PMID 32699268]; aristolochic acid A [PMID 33212167]; arsenite(3-) [PMID 32406909]; butanal [PMID 26079696]; cadmium dichloride [PMID 26472689]; chloropicrin [PMID 26352163]; cyclosporin A [PMID 25562108]; dicrotophos [PMID 28302478]; doxorubicin [PMID 29803840]; folic acid [PMID 21867686]; formaldehyde [PMID 23649840]; hydrogen peroxide [PMID 21179406]; lipopolysaccharide [PMID 35811015]; methylmercury chloride [PMID 28001369]; ozone [PMID 32699268]; paracetamol [PMID 26690555]; pentanal [PMID 26079696].
FKTN is affected by silicon dioxide [PMID 34973136]; sunitinib [PMID 31533062]; valproic acid [PMID 25979313]; volatile organic compound [PMID 32699268].
FKTN is in a complex with G3BP1; RORA.